CENPC: pathway-derived functional interactions
Reactome functional interaction network. Organism: Homo sapiens.

- CENPC is acted on by [catalysis, same complex, shared input] PLK1.
- CENPC is acted on by [catalysis] CCNB1, CCNB2, CDK1, ESPL1.
- CENPC is functionally linked, without direction, to [same complex, same reaction, shared input] CDC42, DIAPH2.
- CENPC is functionally linked, without direction, to [same complex, shared input] AHCTF1, AURKB, B9D2, BIRC5, BUB1, BUB1B, BUB3, CDC20, CDCA5, CDCA8, CENPA, CENPE, CENPF, CENPH, CENPI, CENPK, CENPL, CENPM, CENPN, CENPO, CENPP, CENPQ, CENPS, CENPT, CENPU, CKAP5, CLASP1, CLASP2, CLIP1, DSN1, DYNC1H1, DYNC1I1, DYNC1I2, DYNC1LI1, DYNC1LI2, DYNLL1, DYNLL2, EML4, ERCC6L, H4C1, HJURP, INCENP, ITGB3BP, KIF18A, KIF2A, KIF2B, KIF2C, KNL1, KNTC1, MAD1L1, MAD2L1, MAPRE1, MIS12, MIS18A, MIS18BP1, NDC80, NDE1, NDEL1, NPM1, NSL1, NUDC, NUF2, NUP107, NUP133, NUP160, NUP37, NUP43, NUP85, NUP98, OIP5, PAFAH1B1, PDS5A, PDS5B, PMF1, PPP1CC, RAD21, RANBP2, RANGAP1, RBBP4, RBBP7, RCC2, RPS27, RSF1, RUVBL1, SEC13, SEH1L, SGO1, SGO2, SKA1, SKA2, SMARCA5, SMC1A, SMC3, SPC24, SPC25, SPDL1, STAG1, STAG2, TAOK1, WAPL, XPO1, ZW10, ZWILCH, ZWINT.
- CENPC is functionally linked, without direction, to [same complex] CENPW, CENPX.